iRC1080: Glutamate metabolism
Organism: Chlamydomonas reinhardtii
14 reactions and 14 genes.

1. Glutamate Decarboxylase (GLUDC), EC 4.1.1.15
   L-Glutamate + H+ → 4-Aminobutanoate + CO2  (cytosol)
   Genes: CRv4_Au5_s2_g8904_t1

2. Glutamine synthetase (GLNS), EC 6.3.1.2
   ATP + L-Glutamate + Ammonium → ADP + L-Glutamine + H+ + Phosphate  (cytosol)
   Genes: CRv4_Au5_s1_g2204_t1 or CRv4_Au5_s2_g9066_t1

3. Glutaminyl-tRNA synthetase (GLNTRS), EC 6.1.1.18
   ATP + L-Glutamine + TRNA(Gln) → AMP + L-Glutaminyl-tRNA(Gln) + Diphosphate  (cytosol)
   Genes: CRv4_Au5_s14_g5359_t1

4. Glutaminase (GAM), EC 6.3.5.2, 4.3.3.6, 6.3.5.5, 1.4.7.1, 6.3.5.4, 3.5.1.2, 6.3.4.2, 1.4.1.13, 3.5.1.38
   L-Glutamine + H2O → L-Glutamate + Ammonium  (chloroplast)

5. Arginine decarboxylase, chloroplast (ARGDh), EC 4.1.1.15
   L-Glutamate + H+ → 4-Aminobutanoate + CO2  (chloroplast)
   Genes: CRv4_Au5_s2_g8904_t1

6. Glutathione-disulfide reductase (GDR), EC 1.8.1.7
   Oxidized glutathione + H+ + NADH → 2 Reduced glutathione + NAD+  (cytosol)
   Genes: CRv4_Au5_s2_g9452_t1 or CRv4_Au5_s6_g12638_t1

7. Glutathione oxidoreductase (GTHOr), EC 1.8.1.7
   Oxidized glutathione + H+ + NADPH → 2 Reduced glutathione + NADP+  (cytosol)
   Genes: CRv4_Au5_s2_g9452_t1 or CRv4_Au5_s6_g12638_t1

8. Glutathione-disulfide reductase (NADP), chloroplast (GDR_nadp_h), EC 1.8.1.7
   Oxidized glutathione + H+ + NADPH → 2 Reduced glutathione + NADP+  (chloroplast)
   Genes: CRv4_Au5_s2_g9452_t1 or CRv4_Au5_s6_g12638_t1

9. Glutathione oxidoreductase (GTHOm), EC 1.8.1.7
   Oxidized glutathione + H+ + NADPH → 2 Reduced glutathione + NADP+  (mitochondria)
   Genes: CRv4_Au5_s2_g9452_t1 or CRv4_Au5_s6_g12638_t1

10. Glutathione-disulfide reductase, chloroplast (GDRh), EC 1.8.1.7
   Oxidized glutathione + H+ + NADH → 2 Reduced glutathione + NAD+  (chloroplast)
   Genes: CRv4_Au5_s2_g9452_t1 or CRv4_Au5_s6_g12638_t1

11. Glutathione-disulfide reductase, mitochondria (GDRm), EC 1.8.1.7
   Oxidized glutathione + H+ + NADH → 2 Reduced glutathione + NAD+  (mitochondria)
   Genes: CRv4_Au5_s2_g9452_t1 or CRv4_Au5_s6_g12638_t1

12. Glutamate synthase (ferrodoxin dependent) (GLUS_ferr), EC 1.4.7.1
   2-Oxoglutarate + 2 Reduced ferredoxin + L-Glutamine → 2 Oxidized ferredoxin + 2 L-Glutamate + 2 H+  (chloroplast)
   Genes: (CRv4_Au5_s12_g3353_t1 and CRv4_Au5_s16_g6229_t1) or (CRv4_Au5_s12_g3353_t1 and CRv4_Au5_s17_g7064_t1) or (CRv4_Au5_s12_g3353_t1 and CRv4_Au5_s3_g10824_t1) or (CRv4_Au5_s12_g3353_t1 and CRv4_Au5_s6_g13523_t1) or (CRv4_Au5_s12_g3353_t1 and CRv4_Au5_s7_g14133_t1)

13. Glutamyl-tRNA synthetase (GLUTRS), EC 6.1.1.17, 6.1.1.24
   ATP + L-Glutamate + TRNA (Glu) → AMP + L-Glutamyl-tRNA(Glu) + Diphosphate  (cytosol)
   Genes: CRv4_Au5_s7_g13709_t1 or CRv4_Au5_s44_g11903_t1

14. 5-phosphoribosylamine:diphosphate phospho-alpha-D-ribosyltransferase, chloroplast (PRDPARh), EC 2.4.2.14
   L-Glutamine + H2O + 5-Phospho-alpha-D-ribose 1-diphosphate → L-Glutamate + 2 H+ + Diphosphate + 5-Phospho-beta-D-ribosylamine  (chloroplast)